Enzyme: PR:000015829
Species: Homo sapiens
Database: iPTMnet

Substrates (sumoylation sites) (1):
- STAT1 (signal transducer and activator of transcription 1): K703 (PRO); PMID 12855578
